putative acetyl-hydrolase
KEGG ortholog K28159
Symbol: lipR

[Functional classification]
KEGG Orthology (KO) > Not Included in Pathway or Brite > Unclassified: metabolism > Lipid metabolism

[Genes in model organisms]
Mycobacterium tuberculosis H37Rv: lipR

[Cross-references]
COG: COG0657

[References]
Singh A et al. mymA operon of Mycobacterium tuberculosis: its regulation and importance in the cell envelope. FEMS Microbiol Lett 227:53-63 (2003) PMID:14568148
